mycolate biosynthesis (part 3 of 3)

Organisms with evidence: Mycobacterium tuberculosis H37Rv
Source: MetaCyc
The source copy stores no step order; order and directions below are inferred from shared metabolites.

Reaction steps (part 3 of 3):
141. a trans-delta2-cis-delta15-C34:2-[acp] => a cis,cis-delta3,15-C34:2-[acp] (EC 5.3.3.14; RXN1G-674)
   enzyme: trans-delta2-cis-delta15-C34:2-[acp] isomerase, gene not recorded (protein 2-trans-enoyl-ACP isomerase)
   enzyme: trans-delta2-cis-delta15-C34:2-[acyl-carrier protein] isomerase [Mycobacterium tuberculosis], encoded by echA11, echA10
   follows step 43
142. a cis,cis-delta3,15-C34:2-[acp] + a malonyl-[acp] + H+ => a cis,cis-delta5,17-3-oxo-C36:2-[acp] + a soluble [acyl-carrier protein] + CO2 (EC 2.3.1.294; RXN1G-202)
   enzyme: cis,cis-delta5,17-3-oxo-C36:2-[acyl-carrier protein] synthase [Mycobacterium tuberculosis], encoded by kasB (Rv2246)
143. a cis,cis-delta5,17-3-oxo-C36:2-[acp] + NADPH + H+ => a cis,cis-delta5,17-3-hydroxyC36:2[acp] + NADP+ (EC 1.1.1.M9; RXN1G-408)
   enzyme: cis,cis-delta5,17-3-oxo-C36:2-[acp] reductase [Mycobacterium tuberculosis], encoded by fabG1 (MT1530)
144. a cis,cis-delta5,17-3-hydroxyC36:2[acp] => a trans-delta2-cis,cis-5,17-C36:3-[acp] + H2O (EC 4.2.1.M1; RXN1G-464)
   enzyme: cis,cis-delta5,17-3-hydroxyC36:2-[acyl-carrier protein] dehydratase [Mycobacterium tuberculosis], encoded by hadA (Rv0635) + hadB (P96927)
145. a trans-delta2-cis,cis-5,17-C36:3-[acp] + NADH + H+ => a cis,cis-delta5,17-C36:2-[acp] + NAD+ (EC 1.3.1.118; RXN1G-193)
   enzyme: trans-delta2-cis,cis-5,17-C36:2-[acp]:NADH+ oxidoreductase [Mycobacterium tuberculosis], encoded by inhA (Rv1484)
146. a cis,cis-delta5,17-C36:2-[acp] + a malonyl-[acp] + H+ => a cis,cis-delta7,19-3-oxo-C38:2-[acp] + a soluble [acyl-carrier protein] + CO2 (EC 2.3.1.294; RXN1G-89)
   enzyme: cis,cis-delta7,19-3-oxo-C38:2-[acyl-carrier protein] synthase [Mycobacterium tuberculosis], encoded by kasB (Rv2246)
147. a cis,cis-delta7,19-3-oxo-C38:2-[acp] + NADPH + H+ => a cis,cis-delta7,19-3-hydroxyC38:2-[acp] + NADP+ (EC 1.1.1.M9; RXN1G-262)
   enzyme: cis,cis-delta7,19-3-oxo-C38:2-[acp] reductase [Mycobacterium tuberculosis], encoded by fabG1 (MT1530)
148. a cis,cis-delta7,19-3-hydroxyC38:2-[acp] => a trans-delta2-cis-cis-delta7-19-C38:3-[acp] + H2O (EC 4.2.1.M1; RXN1G-308)
   enzyme: cis,cis-delta7,19-3-hydroxyC38:2-[acyl-carrier protein] dehydratase [Mycobacterium tuberculosis], encoded by hadA (Rv0635) + hadB (P96927)
149. a trans-delta2-cis-cis-delta7-19-C38:3-[acp] + NADH + H+ => a cis,cis-delta7,19-C38:2-[acp] + NAD+ (EC 1.3.1.118; RXN1G-339)
   enzyme: trans-delta2-cis,cis-delta7-19-C38:3-[acp]:NADH+ oxidoreductase [Mycobacterium tuberculosis], encoded by inhA (Rv1484)
150. a cis,cis-delta7,19-C38:2-[acp] + a malonyl-[acp] + H+ => a cis,cis-delta9,21-3-oxo-C40:2-[acp] + a soluble [acyl-carrier protein] + CO2 (EC 2.3.1.294; RXN1G-172)
   enzyme: cis,cis-delta9,21-3-oxo-C40:2-[acyl-carrier protein] synthase [Mycobacterium tuberculosis], encoded by kasB (Rv2246)
151. a cis,cis-delta9,21-3-oxo-C40:2-[acp] + NADPH + H+ => a cis,cis-delta9,21-3-hydroxyC40:2-[acp] + NADP+ (EC 1.1.1.M9; RXN1G-252)
   enzyme: cis,cis-delta9,21-3-oxo-C40:2-[acp] reductase [Mycobacterium tuberculosis], encoded by fabG1 (MT1530)
152. a cis,cis-delta9,21-3-hydroxyC40:2-[acp] => a trans-delta2-cis,cis-9,21-C40:3-[acp] + H2O (EC 4.2.1.M1; RXN1G-309)
   enzyme: cis,cis-delta9,21-3-hydroxyC40:2-[acyl-carrier protein] dehydratase [Mycobacterium tuberculosis], encoded by hadA (Rv0635) + hadB (P96927)
153. a trans-delta2-cis,cis-9,21-C40:3-[acp] + NADH + H+ => a cis,cis-delta9,21-C40:2-[acp] + NAD+ (EC 1.3.1.118; RXN1G-509)
   enzyme: trans-delta2-cis,cis-delta9,21-C40:3-[acp]:NADH+ oxidoreductase [Mycobacterium tuberculosis], encoded by inhA (Rv1484)
154. a cis,cis-delta9,21-C40:2-[acp] + a malonyl-[acp] + H+ => a cis,cis-delta11,23-3-oxo-C42:2-[acp] + a soluble [acyl-carrier protein] + CO2 (EC 2.3.1.294; RXN1G-580)
   enzyme: cis,cis-delta11,23-3-oxo-C42:2-[acyl-carrier protein] synthase [Mycobacterium tuberculosis], encoded by kasB (Rv2246)
155. a cis,cis-delta11,23-3-oxo-C42:2-[acp] + NADPH + H+ => a cis,cis-delta11,23-3-hydroxyC42:2-[acp] + NADP+ (EC 1.1.1.M9; RXN1G-637)
   enzyme: cis,cis-delta11,23-3-oxo-C42:2-[acp] reductase [Mycobacterium tuberculosis], encoded by fabG1 (MT1530)
156. a cis,cis-delta11,23-3-hydroxyC42:2-[acp] => a trans-delta2-cis,cis-delta11,23-C42:3-[acp] + H2O (EC 4.2.1.M1; RXN1G-127)
   enzyme: cis,cis-delta11,23-3-hydroxyC42:2-[acyl-carrier protein] dehydratase [Mycobacterium tuberculosis], encoded by hadA (Rv0635) + hadB (P96927)
157. a trans-delta2-cis,cis-delta11,23-C42:3-[acp] + NADH + H+ => a cis,cis-delta11,23-C42:2-[acp] + NAD+ (EC 1.3.1.118; RXN1G-196)
   enzyme: trans-delta2-cis,cis-delta11,23-C42:3-[acp]:NADH+ oxidoreductase [Mycobacterium tuberculosis], encoded by inhA (Rv1484)
158. a cis,cis-delta11,23-C42:2-[acp] + a malonyl-[acp] + H+ => a cis,cis-delta13,25-3-oxo-C44:2-[acp] + a soluble [acyl-carrier protein] + CO2 (EC 2.3.1.294; RXN1G-32)
   enzyme: cis,cis-delta13,25-3-oxo-C44:2-[acyl-carrier protein] synthase [Mycobacterium tuberculosis], encoded by kasB (Rv2246)
159. a cis,cis-delta13,25-3-oxo-C44:2-[acp] + NADPH + H+ => a cis,cis-delta13,25-3-hydroxyC44:2-[acp] + NADP+ (EC 1.1.1.M9; RXN1G-203)
   enzyme: cis,cis-delta13,25-3-oxo-C44:2-[acp] reductase [Mycobacterium tuberculosis], encoded by fabG1 (MT1530)
160. a cis,cis-delta13,25-3-hydroxyC44:2-[acp] => a trans-delta2-cis,cis-delta13,25-C44:3-[acp] + H2O (EC 4.2.1.M1; RXN1G-294)
   enzyme: 3-cis,cis-delta13,25-3-hydroxyC44:2-[acyl-carrier protein] dehydratase [Mycobacterium tuberculosis], encoded by hadA (Rv0635) + hadB (P96927)
161. a trans-delta2-cis,cis-delta13,25-C44:3-[acp] + NADH + H+ => a cis,cis-delta13,25-C44:2-[acp] + NAD+ (EC 1.3.1.118; RXN1G-337)
   enzyme: trans-delta2-cis,cis-delta13,25-C44:3-[acp]:NADH+ oxidoreductase [Mycobacterium tuberculosis], encoded by inhA (Rv1484)
162. a cis,cis-delta13,25-C44:2-[acp] + a malonyl-[acp] + H+ => a cis,cis-delta15,27-3-oxo-C46:2-[acp] + a soluble [acyl-carrier protein] + CO2 (EC 2.3.1.294; RXN1G-424)
   enzyme: cis,cis-delta15,27-3-oxo-C46:2-[acyl-carrier protein] synthase [Mycobacterium tuberculosis], encoded by kasB (Rv2246)
163. a cis,cis-delta15,27-3-oxo-C46:2-[acp] + NADPH + H+ => a cis,cis-delta15,27-3-hydroxyC46:2-[acp] + NADP+ (EC 1.1.1.M9; RXN1G-481)
   enzyme: cis,cis-delta15,27-3-oxo-C46:2-[acp] reductase [Mycobacterium tuberculosis], encoded by fabG1 (MT1530)
164. a cis,cis-delta15,27-3-hydroxyC46:2-[acp] => a trans-delta2-cis,cis-delta15,27-C46:3-[acp] + H2O (EC 4.2.1.M2; RXN1G-554)
   enzyme: 3-cis,cis-delta15,27-3-hydroxyC46:2-[acyl-carrier protein] dehydratase [Mycobacterium tuberculosis], encoded by hadB (P96927) + hadC (Rv0637)
165. a trans-delta2-cis,cis-delta15,27-C46:3-[acp] + NADH + H+ => a cis,cis-delta15,27-C46:2-[acp] + NAD+ (EC 1.3.1.118; RXN1G-607)
   enzyme: trans-delta2-cis,cis-delta15,27-C46:3-[acp]:NADH+ oxidoreductase [Mycobacterium tuberculosis], encoded by inhA (Rv1484)
166. a cis,cis-delta15,27-C46:2-[acp] + a malonyl-[acp] + H+ => a cis,cis-delta17,29-3-oxo-C48:2-[acp] + a soluble [acyl-carrier protein] + CO2 (EC 2.3.1.294; RXN1G-660)
   enzyme: cis,cis-delta17,29-3-oxo-C48:2-[acyl-carrier protein] synthase [Mycobacterium tuberculosis], encoded by kasB (Rv2246)
167. a cis,cis-delta17,29-3-oxo-C48:2-[acp] + NADPH + H+ => a cis,cis-delta17,29-3-hydroxyC48:2-[acp] + NADP+ (EC 1.1.1.M9; RXN1G-717)
   enzyme: cis,cis-delta17,29-3-oxo-C48:2-[acp] reductase [Mycobacterium tuberculosis], encoded by fabG1 (MT1530)
168. a cis,cis-delta17,29-3-hydroxyC48:2-[acp] => a trans-delta2-cis,cis-delta17,29-C48:3-[acp] + H2O (EC 4.2.1.M2; RXN1G-760)
   enzyme: 3-cis,cis-delta17,29-3-hydroxyC48:2-[acyl-carrier protein] dehydratase [Mycobacterium tuberculosis], encoded by hadB (P96927) + hadC (Rv0637)
169. a trans-delta2-cis,cis-delta17,29-C48:3-[acp] + NADH + H+ => a cis,cis-delta17,29-C48:2-[acp] + NAD+ (EC 1.3.1.118; RXN1G-820)
   enzyme: trans-delta2-cis,cis-delta17,29-C48:3-[acp]:NADH+ oxidoreductase [Mycobacterium tuberculosis], encoded by inhA (Rv1484)
170. a cis,cis-delta17,29-C48:2-[acp] + a malonyl-[acp] + H+ => a cis,cis-delta19,31-3-oxo-C50:2-[acp] + a soluble [acyl-carrier protein] + CO2 (EC 2.3.1.294; RXN1G-883)
   enzyme: cis,cis-delta19,31-3-oxo-C50:2-[acyl-carrier protein] synthase [Mycobacterium tuberculosis], encoded by kasB (Rv2246)
171. a cis,cis-delta19,31-3-oxo-C50:2-[acp] + NADPH + H+ => a cis,cis-delta19,31-3-hydroxyC50:2-[acp] + NADP+ (EC 1.1.1.M9; RXN1G-951)
   enzyme: cis,cis-delta19,31-3-oxo-C50:2-[acp] reductase [Mycobacterium tuberculosis], encoded by fabG1 (MT1530)
172. a cis,cis-delta19,31-3-hydroxyC50:2-[acp] => a trans-delta2-cis,cis-delta19,31-C50:3-[acp] + H2O (EC 4.2.1.M2; RXN1G-1004)
   enzyme: 3-cis,cis-delta19,31-3-hydroxyC50:2-[acyl-carrier protein] dehydratase [Mycobacterium tuberculosis], encoded by hadB (P96927) + hadC (Rv0637)
173. a trans-delta2-cis,cis-delta19,31-C50:3-[acp] + NADH + H+ => a cis,cis-delta19,31-C50:2-[acp] + NAD+ (EC 1.3.1.118; RXN1G-1057)
   enzyme: trans-delta2-cis,cis-delta19,31-C50:3-[acp]:NADH+ oxidoreductase [Mycobacterium tuberculosis], encoded by inhA (Rv1484)
174. 2 S-adenosyl-L-methionine + a cis,cis-delta19,31-C50:2-[acp] => a C52-α-meroacyl-[acp] + 2 S-adenosyl-L-homocysteine + 2 H+ (EC 2.1.1.-; RXN1G-45)
   enzyme: cyclopropane synthase, gene not recorded
   enzyme: C52-α-meroacyl-[acp] synthase [Mycobacterium tuberculosis], encoded by mmaA2 (Rv0644c)
   enzyme: cis,cis-Δ19,31-C50:2-[acp] reductase [Mycobacterium tuberculosis], encoded by pcaA
175. a C52-α-meroacyl-[acp] + ATP + H2O => a C52-α-meroacyl-adenylate + diphosphate + a soluble [acyl-carrier protein] (EC 6.2.1.-; RXN1G-3993)
   enzyme: C52-α-meroacyl-[acp] synthetase [Mycobacterium tuberculosis], encoded by fadD32 (Rv3801c)
176. a C52-α-meroacyl-adenylate + 2-carboxy-cerotoyl-CoA + polyketide synthase PKS13 => a 3-oxo-C78-α-mycolate-[pks13] + AMP + coenzyme A + CO2 (EC 2.3.1.-; RXN1G-181)
   enzyme: α-meroacyl-AMP:2-carboxyl-cerotoyl-CoA 4'-phosphopentetheinyl transferase, gene not recorded
   follows step 119, 178, 184, 140, 132, 126
177. a 3-oxo-C78-α-mycolate-[pks13] + a reduced unknown electron carrier => a C78-α-mycolate-[pks13] + an oxidized unknown electron carrier (EC 1.1.-.-; RXN1G-1486)
   enzyme: 3-oxo-C78-α-mycolate-[pks13] reductase [Mycobacterium tuberculosis], encoded by Rv2509 (O01672)
178. a C78-α-mycolate-[pks13] + D-mannopyranosyl-1-phosphoheptaprenol => 6-O-mycolyl-β-D-mannopyranosyl-1-phosphoheptaprenol + polyketide synthase PKS13 (RXN1G-288)
   enzyme: C78-α-mycolate-[pks13-c-ppb] mycolyltransferase, gene not recorded (protein Rv3802c lipase/thioesterase)
   enzyme: C78-α-mycolate-O-mycolyltransferase [Mycobacterium tuberculosis], encoded by Rv3802c
   follows step 122, 185, 123, 124, 125
179. S-adenosyl-L-methionine + a cis-delta19-37-hydroxy-38-methyl-C57:1-[acp] => a cis-delta19-37-methoxy-38-methyl-C57:1-[acp] + S-adenosyl-L-homocysteine + H+ (EC 2.1.1.-; RXN-15340)
   enzyme: cis-methoxy-C59-meroacyl-[acp] synthase, gene not recorded (protein methoxy mycolic acid synthase 3)
   enzyme: cis-methoxy-C59-meroacyl-[acp] synthase [Mycobacterium tuberculosis], encoded by mmaA3
   follows step 133
180. S-adenosyl-L-methionine + a cis-delta19-37-methoxy-38-methyl-C57:1-[acp] => a cis-methoxy-C59-meroacyl-[acp] + S-adenosyl-L-homocysteine + H+ (EC 2.1.1.79; RXN1G-2544)
   enzyme: cis-methoxy-C59-meroacyl-[acp] synthase [Mycobacterium tuberculosis], encoded by mmaA2 (Rv0644c)
181. a cis-methoxy-C59-meroacyl-[acp] + ATP + H2O => a cis-methoxy-C59-meroacyl-adenylate + diphosphate + a soluble [acyl-carrier protein] (EC 6.2.1.-; RXN1G-4140)
   enzyme: cis-methoxy-C59-meroacyl-[acp] synthetase [Mycobacterium tuberculosis], encoded by fadD32 (Rv3801c)
182. a cis-methoxy-C59-meroacyl-adenylate + 2-carboxy-cerotoyl-CoA + polyketide synthase PKS13 => a 3-oxo-C85-cis-methoxy-mycolate-[pks13] + coenzyme A + AMP + CO2 (EC 2.3.1.-; RXN1G-98)
   enzyme: cis-methoxy-meroacyl-AMP:2-carboxyl-cerotoyl-CoA 4'-phosphopentetheinyl transferase, gene not recorded
   follows step 119, 178, 184, 140, 132, 126
183. a 3-oxo-C85-cis-methoxy-mycolate-[pks13] + a reduced unknown electron carrier => a C85-cis-methoxy-mycolate-[pks13] + an oxidized unknown electron carrier (EC 1.1.-.-; RXN1G-1527)
   enzyme: 3-oxo-C85-cis-methoxy-mycolate-[pks13] reductase [Mycobacterium tuberculosis], encoded by Rv2509 (O01672)
184. a C85-cis-methoxy-mycolate-[pks13] + D-mannopyranosyl-1-phosphoheptaprenol => 6-O-cis-methoxy-mycolyl-β-D-mannopyranosyl-1-phosphoheptaprenol + polyketide synthase PKS13 (RXN1G-289)
   enzyme: C85-cis-methoxy-mycolate-[pks13-c-ppb] mycolyltransferase, gene not recorded (protein Rv3802c lipase/thioesterase)
   enzyme: C85-cis-mycolate O-mycolyltransferase [Mycobacterium tuberculosis], encoded by Rv3802c
   follows step 122, 185, 123, 124, 125
185. 6-O-cis-methoxy-mycolyl-β-D-mannopyranosyl-1-phosphoheptaprenol + α,α-trehalose 6-phosphate => 6-O-cis-methoxy-mycolyl-trehalose 6-phosphate + D-mannopyranosyl-1-phosphoheptaprenol (RXN1G-808)
   enzyme: 6-O-cis-methoxy-mycolyl-β-D-mannopyranosyl-1-phosphoheptaprenol:trehalose 6-phosphate mycolyltransferase [Mycobacterium tuberculosis], encoded by lpqX (L7N5J8)
186. 6-O-cis-methoxy-mycolyl-trehalose 6-phosphate + H2O => trehalose-cis-methoxy-mono-mycolate + phosphate (EC 3.1.3.12; RXN1G-1436)
   enzyme: 6-O-cis-methoxy-mycolyl-trehalose-6-phosphate phosphohydrolase, gene not recorded (protein mycolyl-trehalose-6-phosphate phosphatase)
   enzyme: 6-O-cis-methoxy-mycolyl-trehalose-6-phosphatase [Mycobacterium tuberculosis], encoded by otsB1 (Rv2006), Rv3400
187. ATP + trehalose-cis-methoxy-mono-mycolate + H2O => ADP + trehalose-cis-methoxy-mono-mycolate [out] + phosphate + H+ (EC 7.5.2.-; RXN1G-470)
   enzyme: trehalose-cis-methoxy-mono-mycolate transport, gene not recorded
188. 2 trehalose-cis-methoxy-mono-mycolate => trehalose-cis-methoxy-di-mycolate + α,α-trehalose (EC 2.3.1.-; RXN1G-1149)
   enzyme: trehalose-cis-methoxy-mycolate:trehalose-cis-methoxy-mycolate 6-mycolyltransferase [Mycobacterium tuberculosis], encoded by fbpA (Rv3804c), fbpB (Rv1886c), fbpC (Rv0129c)
   follows step 186
189. a mycobacterial arabinogalactan + trehalose-cis-methoxy-mono-mycolate => arabinogalactan-cis-methoxy-mycolate + α,α-trehalose (EC 2.3.1.-; RXN1G-1634)
   enzyme: arabinogalactan: trehalose-cis-methoxy-mycolate mycolyltransferase [Mycobacterium tuberculosis], encoded by fbpA (Rv3804c), fbpC (Rv0129c), fbpB (Rv1886c)
   follows step 186, 187
190. 6-O-α-mycolyl-trehalose 6-phosphate + H2O => α, α'-trehalose 6-α-mycolate + phosphate (EC 3.1.3.12; RXN1G-1435)
   enzyme: 6-O-mycolyl-trehalose-6-phosphatase [Mycobacterium tuberculosis], encoded by otsB1 (Rv2006), Rv3400
   enzyme: 6-O-mycolyl-trehalose-6-phosphate phosphohydrolase, gene not recorded (protein mycolyl-trehalose-6-phosphate phosphatase)
   follows step 122
191. ATP + α, α'-trehalose 6-α-mycolate + H2O => ADP + α, α'-trehalose 6-α-mycolate [out] + phosphate + H+ (EC 7.5.2.-; RXN1G-137)
   enzyme: trehalose-mono-mycolate transport, gene not recorded
192. 2 α, α'-trehalose 6-α-mycolate => α, α'-trehalose 6,6'-bismycolate + α,α-trehalose (EC 2.3.1.122; RXN1G-874)
   enzyme: α,α-trehalose-6-mycolate:α,α-trehalose-6-mycolate 6-mycolyltransferase [Mycobacterium tuberculosis], encoded by fbpB (Rv1886c), fbpA (Rv3804c), fbpC (Rv0129c)
   enzyme: trehalose O-mycolyltransferase, gene not recorded
   follows step 190
193. 6-O-trans-methoxy-mycolyl-trehalose 6-phosphate + H2O => trehalose-trans-methoxy-mono-mycolate + phosphate (EC 3.1.3.12; RXN1G-1437)
   enzyme: 6-O-trans-methoxy-mycolyl-trehalose-6-phosphatase [Mycobacterium tuberculosis], encoded by otsB1 (Rv2006), Rv3400
   enzyme: 6-O-trans-methoxy-mycolyl-trehalose-6-phosphate phosphohydrolase, gene not recorded (protein mycolyl-trehalose-6-phosphate phosphatase)
   follows step 123
194. ATP + trehalose-trans-methoxy-mono-mycolate + H2O => ADP + trehalose-trans-methoxy-mono-mycolate [out] + phosphate + H+ (EC 7.5.2.-; RXN1G-472)
   enzyme: trehalose-trans-methoxy-mono-mycolate transport, gene not recorded
195. 2 trehalose-trans-methoxy-mono-mycolate => trehalose-trans-methoxy-di-mycolate + α,α-trehalose (EC 2.3.1.-; RXN1G-1150)
   enzyme: trehalose-trans-methoxy-mono-mycolate:trehalose-trans-methoxy-mono-mycolate 6-mycolyltransferase [Mycobacterium tuberculosis], encoded by fbpB (Rv1886c), fbpC (Rv0129c), fbpA (Rv3804c)
   follows step 193
196. 6-O-cis-keto-mycolyl-trehalose 6-phosphate + H2O => trehalose-cis-keto-mono-mycolate + phosphate (EC 3.1.3.12; RXN1G-1438)
   enzyme: 6-O-cis-keto-mycolyl-trehalose-6-phosphatase [Mycobacterium tuberculosis], encoded by otsB1 (Rv2006), Rv3400
   enzyme: 6-O-cis-keto-mycolyl-trehalose-6-phosphate phosphohydrolase, gene not recorded (protein mycolyl-trehalose-6-phosphate phosphatase)
   follows step 124
197. ATP + trehalose-cis-keto-mono-mycolate + H2O => ADP + trehalose-cis-keto-mono-mycolate [out] + phosphate + H+ (EC 7.5.2.-; RXN1G-473)
   enzyme: trehalose-cis-keto-mono-mycolate transport, gene not recorded
198. 2 trehalose-cis-keto-mono-mycolate => trehalose-cis-keto-di-mycolate + α,α-trehalose (EC 2.3.1.-; RXN1G-1151)
   enzyme: trehalose-cis-keto-mono-mycolate:trehalose-cis-keto-mono-mycolate 6-mycolyltransferase [Mycobacterium tuberculosis], encoded by fbpC (Rv0129c)
   enzyme: trehalose-cis-keto-mycolate:trehalose-cis-keto-mycolate 6-mycolyltransferase [Mycobacterium tuberculosis], encoded by fbpA (Rv3804c), fbpB (Rv1886c)
   follows step 196
199. 6-O-trans-keto-mycolyl-trehalose 6-phosphate + H2O => trehalose-trans-keto-mono-mycolate + phosphate (EC 3.1.3.12; RXN1G-1439)
   enzyme: 6-O-trans-keto-mycolyl-trehalose-6-phosphatase [Mycobacterium tuberculosis], encoded by otsB1 (Rv2006), Rv3400
   enzyme: 6-O-trans-keto-mycolyl-trehalose-6-phosphate phosphohydrolase, gene not recorded (protein mycolyl-trehalose-6-phosphate phosphatase)
   follows step 125
200. ATP + trehalose-trans-keto-mono-mycolate + H2O => ADP + trehalose-trans-keto-mono-mycolate [out] + phosphate + H+ (EC 7.5.2.-; RXN1G-474)
   enzyme: trehalose-trans-keto-mono-mycolate transport, gene not recorded
201. 2 trehalose-trans-keto-mono-mycolate => trehalose-trans-keto-di-mycolate + α,α-trehalose (EC 2.3.1.-; RXN1G-1152)
   enzyme: trehalose-trans-keto-mycolate:trehalose-trans-keto-mycolate 6-mycolyltransferase [Mycobacterium tuberculosis], encoded by fbpA (Rv3804c), fbpB (Rv1886c), fbpC (Rv0129c)
   follows step 199
202. a mycobacterial arabinogalactan + α, α'-trehalose 6-α-mycolate => a mycolyl-arabinogalactan-peptidoglycan complex + α,α-trehalose (EC 2.3.1.-; RXN1G-1633)
   enzyme: arabinogalactan: trehalose-mono-mycolate mycolyltransferase [Mycobacterium tuberculosis], encoded by fbpB (Rv1886c), fbpC (Rv0129c), fbpA (Rv3804c)
   follows step 190, 191
203. a mycobacterial arabinogalactan + trehalose-trans-methoxy-mono-mycolate => arabinogalactan-trans-methoxy-mycolate + α,α-trehalose (EC 2.3.1.-; RXN1G-1635)
   enzyme: arabinogalactan:trehalose-trans-methoxy-mono-mycolate mycolyltransferase [Mycobacterium tuberculosis], encoded by fbpC (Rv0129c), fbpA (Rv3804c), fbpB (Rv1886c)
   follows step 193, 194
204. a mycobacterial arabinogalactan + trehalose-cis-keto-mono-mycolate => arabinogalactan-cis-keto-mycolate + α,α-trehalose (EC 2.3.1.-; RXN1G-1636)
   enzyme: arabinogalactan:trehalose-cis-keto-mycolate mycolyltransferase [Mycobacterium tuberculosis], encoded by fbpB (Rv1886c), fbpA (Rv3804c), fbpC (Rv0129c)
   follows step 196, 197
205. a mycobacterial arabinogalactan + trehalose-trans-keto-mono-mycolate => arabinogalactan-trans-keto-mycolate + α,α-trehalose (EC 2.3.1.-; RXN1G-1637)
   enzyme: arabinogalactan:trehalose-trans-keto-mycolate mycolyltransferase [Mycobacterium tuberculosis], encoded by fbpA (Rv3804c), fbpC (Rv0129c), fbpB (Rv1886c)
   follows step 199, 200

Genes (38): fas, AT1G24360, CBR4, HSD17B8, HTD2, fabZ, enrA1, fabI, fabB, KASI, KASII, hadA, hadB, echA10, echA11, kasA, fabG1, inhA, kasB, hadC, mmaA4, mmaA1, Rv0161, cmaA2, fadD32, accD5, accD4, Rv2509, lpqX, Rv3802c, mmaA2, mmaA3, pcaA, otsB1, Rv3400, fbpA, fbpB, fbpC
